PTN (Homo sapiens): relations recorded in Comparative Toxicogenomics Database
Pathway Commons computed the links between genes from records about chemicals. Many just mean that two genes share a chemical or a treatment in the cited papers.

PTN has its expression controlled by NOG [PMID 27188386].
PTN has its state changed by ARSB [PMID 12221095, 29794138].
PTN is affected by 1-nitropyrene [PMID 19041380]; 2,3,7,8-tetrachlorodibenzodioxine [PMID 17942748, 19684285, 20959002, 21215274]; 4,4'-sulfonyldiphenol [PMID 31601247]; N-methyl-4-phenylpyridinium [PMID 24810058]; acrylamide [PMID 32763439]; aflatoxin B1 [PMID 20106945]; all-trans-retinoic acid [PMID 21934132, 23724009]; benzo[a]pyrene [PMID 27901495]; benzo[a]pyrene diol epoxide I [PMID 20382639]; bis(2-ethylhexyl) phthalate [PMID 31163220]; bisphenol A [PMID 27685785, 31601247, 32145629, 33296240, 37105096]; butanal [PMID 26079696]; cadmium dichloride [PMID 12160620]; cannabidiol [PMID 27932991]; chondroitin sulfate; cocaine [PMID 12629581]; cycloheximide [PMID 19684285]; cyclosporin A [PMID 20106945]; dermatan sulfate; dorsomorphin [PMID 27188386]; doxorubicin [PMID 29803840]; ellagic acid [PMID 12002526]; fulvestrant [PMID 31601247]; methylmercury chloride [PMID 34089799]; nickel atom [PMID 24768652, 25583101].
PTN is affected by p-chloromercuribenzoic acid [PMID 26272509, 27188386]; phenylmercury acetate [PMID 27188386]; progesterone [PMID 20864642, 23012394]; silver molecular entity [PMID 29703973]; sodium arsenite [PMID 28589171]; sunitinib [PMID 31533062]; tamoxifen [PMID 14699072, 17555576]; testosterone enanthate [PMID 17440010]; trichostatin A [PMID 24935251, 26272509, 27188386]; valproic acid [PMID 23179753, 24383497, 26272509, 27188386, 28001369, 29154799]; vorinostat [PMID 26272509].